Increase, Glucocorticoid receptor activation leads to Increase, De novo lipogenesis
Key event relationship 3740, AOP-Wiki
Upstream event: Increase, Glucocorticoid receptor activation
Downstream event: Increase, De novo lipogenesis

Part of:
- Increased 11β-Hydroxysteroid dehydrogenase type 1 activity leading to MASLD progression via lipogenesis-associated mitochondrial dysfunction (AOP 627)
- Increased 11β-Hydroxysteroid dehydrogenase type 1 activity leading to MASLD progression via lipogenesis-associated oxidative stress (AOP 628)
- Increased 11β-Hydroxysteroid dehydrogenase type 1 activity leading to MASLD progression via lipogenesis-associated endoplasmic reticulum stress (AOP 629)